Curated chemical-gene interactions, Comparative Toxicogenomics Database
Organism: Rattus norvegicus

The compound results in decreased activity of protein:
- Alox5 (PMID 11529688)

Interactions in context:
- [[the compound co-treated with Calcimycin] results in decreased activity of ALOX5 protein] which results in decreased abundance of Leukotriene B4 (PMID 11529688)

Compound: CMI 392 (MeSH C112433)
